Category: Tet methylcytosine dioxygenase family
Organism: Homo sapiens
Source: HGNC, mainclass

Members (3):
- TET1, TET2, TET3